Ligand: d(CH2)5[Tyr(Et)2,Val4,des-Gly9]AVP
Type: peptide

Targets:
1. V1A receptor [AVPR1A] (antagonist; pKi 9.1; human; PMID 9884074)
2. V1B receptor [AVPR1B] (antagonist; pKi 5.7; human; PMID 9884074)
3. V2 receptor [AVPR2] (antagonist; pKi 8.0-8.3; human; PMID 9884074, 11012895)